Bub1-Bub3 complex
Organism: Schizosaccharomyces pombe 972h-
Complex Portal accession: CPX-26580

Promotes spindle assembly checkpoint signalling. The spindle checkpoint ensures accurate chromosome segregation by sending a signal from an unattached kinetochore to inhibit anaphase onset. Binds to kinetochores during prometaphase and metaphase. Recruitment of bub1 and bub3 to spc7 (O59757) when phosphorylated on MELT motifs by mph1 kinase (O94235) maintains the spindle checkpoint.

Gene Ontology: bub1-bub3 complex (GO:1990298); mitotic spindle assembly checkpoint signaling (GO:0007094)

Components:
bub3 (Spindle assembly checkpoint protein bub3, UniProt O42860)
bub1 (Spindle assembly checkpoint serine/threonine-protein kinase bub1, UniProt O94751)

Evidence: physical interaction evidence used in manual assertion (ECO:0000353); intact:EBI-15986813
References: PMID 22521786, PMID 22660415